PTPRM role in glucose transport activity through inhibition of CTNND1 (Human)
Organism: Homo sapiens
Type: Gene Ontology causal activity model

Activities in causal order:
1. phosphatase activity, enabled by PTPRM [direct assay: PMID 10753936]
   input: CTNND1 [PMID 10753936]
   occurs in: cell-cell junction [PMID 10753936]
   part of: positive regulation of D-glucose transmembrane transport [PMID 10753936]
   directly negatively regulates (-) step 2 (CTNND1 protein sequestering activity) [direct assay: PMID 10753936]
2. protein sequestering activity, enabled by CTNND1 [direct assay: PMID 21998202]
   input: SLC2A4 [PMID 21998202]
   occurs in: cytoplasm [PMID 21998202]
   part of: negative regulation of D-glucose transmembrane transport [PMID 21998202]
   directly negatively regulates (-) step 4 (SLC2A4 D-glucose transmembrane transporter activity) [direct assay: PMID 21998202]
3. palmitoyltransferase activity, enabled by ZDHHC7 [direct assay: PMID 28057756]
   input: SLC2A4 [PMID 28057756]
   part of: positive regulation of D-glucose transmembrane transport [PMID 28057756]
   directly positively regulates (+) step 4 (SLC2A4 D-glucose transmembrane transporter activity) [direct assay: PMID 28057756]
4. D-glucose transmembrane transporter activity, enabled by SLC2A4 [direct assay: PMID 25004245]
   occurs in: plasma membrane [PMID 31112275]
   part of: D-glucose transmembrane transport [PMID 12556481]

Gene products: CTNND1, PTPRM, SLC2A4, ZDHHC7